Inflammatory targets of therapy in sickle cell disease
Inflammatory targets of therapy in sickle cell disease. Amma Owusu-Ansah, et al. Transl Res. ;167(1):281-297. PMC4684475, F1

NLRP3 senses PAMP and DAMP molecules leading to the recruitment of ASC and inflammasome assembly. The inflammasome mediates caspase cleavage, which facilitates the cleavage and activation of IL-18 and IL-1b which promote inflammation. Several druggable targets in this pathway have been established and have proven efficacious in an array of inflammatory diseases.

Text mining of the figure suggests these Homo sapiens genes: IL18, NLRP3, PYCARD
